A KEGG ortholog group

Reactions catalysed:
  Glycerol <=> 3-Hydroxypropanal + H2O (R01047)

Pathways:
  Glycerolipid metabolism (map00561)

Functional classification:
  Enzymes > 4. Lyases > 4.2  Carbon-oxygen lyases > 4.2.1  Hydro-lyases > 4.2.1.30  glycerol dehydratase

This ortholog is glycerol dehydratase large subunit.
KEGG ortholog K06120
Symbol: dhaB
EC: 4.2.1.30

Cross-references:
  GO: 0046405

References:
  Seyfried M et al. Cloning, sequencing, and overexpression of the genes encoding coenzyme B12-dependent glycerol dehydratase of Citrobacter freundii. J Bacteriol 178:5793-6 (1996) PMID:8824629
  Tobimatsu T et al. Low-solubility glycerol dehydratase, a chimeric enzyme of coenzyme B12 -dependent glycerol and diol dehydratases. Arch Microbiol 191:199-206 (2009) doi:10.1007/s00203-008-0443-x
